1,3-β-D-glucan biosynthesis

2 reactions in ModelSEED biochemistry, ordered through shared intermediates.

1. UDP-glucose:glycogen 4-alpha-D-glucosyltransferase (rxn05800): UDP => UDP-glucose. EC 2.4.1.11, 2.4.1.12, 2.4.1.168, 2.4.1.183, 2.4.1.34; dG'0 -59.7 +/- 1.6 kcal/mol (dGPredictor)
2. UDP-glycogen synthase (rxn17379): UDP => UDP-GLUCOSE. EC 2.4.1.11, 2.4.1.12, 2.4.1.168, 2.4.1.34; dG'0 -60.5 +/- 1.8 kcal/mol (dGPredictor)

Classes: Glycogen and Starch Biosynthesis; Polysaccharide Biosynthesis; Glycan Biosynthesis; Cell Structure Biosynthesis; Glycan Pathways; Carbohydrate Biosynthesis

Contained in: Primary Cell Wall; glycogen biosynthesis II (from UDP-D-Glucose); xyloglucan biosynthesis; Secondary Cell Wall; Plant Cell Structures